Proposed molecular mechanism for maintenance of stemness by the novel ligand–receptor combination SCRG1/BST1
Two novel mechanisms for maintenance of stemness in mesenchymal stem cells: SCRG1/BST1 axis and cell–cell adhesion through N-cadherin. Naoyuki Chosa, et al. Jpn Dent Sci Rev. 2018 Feb;54(1):37-44. PMC5884250, F1

Proposed molecular mechanism for maintenance of stemness by the novel ligand–receptor combination SCRG1/BST1. SCRG1 is hypothesized to be secreted into the extracellular space by MSCs and to have autocrine/paracrine activity. The putative receptor for SCRG1 is a complex of BST1 and integrin β1 on the MSC cell surface. The SCRG1/BST1 axis promotes MSC migration and suppresses osteogenic differentiation through the FAK/PI3K/Akt signaling pathway. SCRG1/BST1 maintains the stemness of MSCs and CD271 expression.

Automatic matches of the figure's words to Homo sapiens gene names (unchecked): SCRG1, B3GNT2, BST1, PGAP1, EPHB2, MAPK1, MAPK3, MAPK8, MAPK9, MAPK10, PTK2, NGFR, AKT1, AKT2, AKT3, PIK3CA, PIK3CB, PIK3CD, PIK3CG, PIK3R3, PIK3R4, PIK3R5, PIK3R6, PIK3R1, PIK3R2
